# putative hydroxymethylpyrimidine transport system permease protein
KEGG ortholog K15599
Symbol: thiX

[Pathways]
* ABC transporters (map02010)

[Functional classification]
* KEGG Orthology (KO) > Brite Hierarchies > Protein families: signaling and cellular processes > Transporters
* Transporters > ABC transporters, prokaryotic type > Mineral and organic ion transporters > Putative hydroxymethylpyrimidine transporter

[Cross-references]
* COG: COG0600
* TC: 3.A.1.17.3 3.A.1.17.6

[References]
* Rodionov DA et al. Comparative genomics of thiamin biosynthesis in procaryotes. New genes and regulatory mechanisms. J Biol Chem 277:48949-59 (2002) doi:10.1074/jbc.M208965200
* Bale S et al. HMP binding protein ThiY and HMP-P synthase THI5 are structural homologues. Biochemistry 49:8929-36 (2010) doi:10.1021/bi101209t
